# The Cation Diffusion Facilitator (CDF) Family (TC 2.A.4) (part 2 of 2)

Transporter Classification Database family. Class 2: Electrochemical Potential-driven Transporters; subclass 2.A: Porters (uniporters, symporters, antiporters). Superfamily: Cation Diffusion Facilitator (CDF) Superfamily. 63 transport systems.

2.A.4.4.1  Heteromeric nuclear/ER Zn2+ uptake permease, Msc2/Zrg17 (Ellis et al., 2005). Zrg17 is also called Meiotic sister-chromatid recombination-related protein or metal cation transporter Msc2p of 724 aas and 15 TMSs in a 7 + 2 + 6 TMS arrangement. Only the last 6 TMSs are homologous to CDF transporters.
  Example: Msc2/Zrg17 heteromeric Zn2+ transporter of Saccharomyces cerevisiae Msc2 (Q03455) Zrg17 (P53735) [Yeast]
  Substrates: zinc(2+)
  Proteins: ZRG17 (P53735) - Protein ZRG17 - Saccharomyces cerevisiae (strain ATCC 204508 / S288c) (Baker's yeast) - 5 TMS - Endoplasmic reticulum membrane / Multi-pass membrane protein; MSC2 (Q03455) - Probable zinc transporter MSC2 - Saccharomyces cerevisiae (strain ATCC 204508 / S288c) (Baker's yeast) - 15 TMS - Endoplasmic reticulum membrane / Multi-pass membrane protein
  PMIDs: 9169867, 10511544, 11058603, 12748633, 14562095, 14562106, 16847258, 9169873, 17330950, 17287358, 18407956
  Pfam: PF01545

2.A.4.4.2  Zn2+ Transporter, LbrM31
  Example: Eukaryota Kinetoplastida LbrM31 of Leishmania braziliensis (A4HJM3)
  Substrates: zinc(2+)

2.A.4.4.3  Golgi/secretory granule Zn2+ uptake (into Golgi or granules) permease, ZnT5 or ZTL1 (ZnT5 forms heterooligomers with ZnT6) (Ellis et al., 2005; Ishihara et al., 2006; Fukunaka et al. 2009) (Variant B catalyzes bidirectional transport (Valentine et al., 2007) )
  Example: SLC30A5 or ZnT5 of Homo sapiens [Animals]
  Substrates: zinc(2+)
  Protein: SLC30A5 (Q8TAD4) - Proton-coupled zinc antiporter SLC30A5 - Homo sapiens (Human) - 17 TMS - Golgi apparatus / Multi-pass membrane protein
  OMIM: 607819
  PMIDs: 11904301, 11937503, 15276077, 12975309, 14702039, 17974005, 15489334, 15994300, 15525635, 15372022
  Pfam: PF01545

2.A.4.4.4  Golgi/secretory granule/endoplasmic reticulum Zn2+ uptake (into Golgi, the ER, or granules) permease, ZnT6. ZnT6 forms heterooligomers with ZnT5 (Ellis et al., 2005; Ishihara et al., 2006; Fukunaka et al. 2009). Pancreatic ductal adenocarcinoma (PDAC) primarily originates from the exocrine cells of the pancreas. SLC transporters, [more than 450 proteins divided into 65 families] are integral to various cellular processes and represent a promising target in precision oncology (Cho et al. 2025). SLC30A6 is one of these as it is present in increased amounts in PDAC (Cho et al. 2025).
  Example: SLC30A6 of Homo sapiens [Animals]
  Substrates: zinc(2+)
  Protein: SLC30A6 (Q6NXT4) - Zinc transporter 6 - Homo sapiens (Human) - 7 TMS - Golgi apparatus / Multi-pass membrane protein
  OMIM: 611148
  PMIDs: 14702039, 17974005, 15489334, 15154973, 16580781, 18691976
  Pfam: PF01545

2.A.4.4.5  Golgi/secretory granule Zn2+ uptake (into Golgi or granules) permease, ZnT7 (Ishihara et al., 2006). Bui et al. 2023 presented the 2.2-3.1 Å-resolution cryo-EM structures of the human Zn2+/H+ antiporter ZnT7 in Zn2+-bound and unbound forms. Cryo-EM analyses show that hZnT7 exists as a dimer via tight interactions in both the cytosolic and transmembrane (TM) domains of two protomers, each of which contains a single Zn2+-binding site in its TM domain. hZnT7 undergoes a TM-helix rearrangement to create a negatively charged cytosolic cavity for Zn2+ entry in the inward-facing conformation and widens the luminal cavity for Zn2+ release in the outward-facing conformation. An exceptionally long cytosolic histidine-rich loop, characteristic of hZnT7, binds two Zn2+ ions, seemingly facilitating Zn2+ recruitment to the TM metal transport pathway. These structures allow mechanisms of hZnT7-mediated Zn2+ uptake into the Golgi to be proposed (Bui et al. 2023).
  Example: SLC30A7 of Homo sapiens [Animals]
  Substrates: zinc(2+)
  Protein: SLC30A7 (Q8NEW0) - Zinc transporter 7 - Homo sapiens (Human) - 5 TMS - Golgi apparatus / Multi-pass membrane protein
  OMIM: 611149
  PMIDs: 12446736, 15276077, 14702039, 17974005, 16710414, 15489334, 15994300
  Pfam: PF01545

2.A.4.4.6  Metal tolerance protein C2 (AtMTPc2) (AtMTP5). Forms a large, active, heteromeric complex with MTP12 in the golgi and pumps Zn2+ into this organelle (Fujiwara et al. 2015). MTP12 has 798 aas and 14 TMSs. Its UniProt acc # is A0A0A8IL98. In Citrus sinensis, expression is induced by Zn2+ in roots (Fu et al. 2017).
  Example: MTPC2 or MTP5 of Arabidopsis thaliana [Plants]
  Substrates: zinc(2+)
  Protein: MTPC2 (Q6ICY4) - Metal tolerance protein C2 - Arabidopsis thaliana (Mouse-ear cress) - 6 TMS - Vacuole membrane / Multi-pass membrane protein
  PMIDs: 10907853, 11130713, 11500563, 19376835
  Pfam: PF01545

2.A.4.4.7  Lead (Pb2+) efflux transporter of 211 aas, PbtF (Hložková et al. 2013).
  Example: PbtF of Achromobacter xylosoxidans [Proteobacteria]
  Substrates: lead(2+)
  Protein: E3HXW8 - Cation efflux protein - Achromobacter xylosoxidans (strain A8) - 6 TMS

2.A.4.4.8  Uncharacterized protein of 701 aas and 16 TMSs, where the last 6 TMSs are homologous to CDF transporters.
  Example: UP of Eremothecium cymbalariae (Yeast)
  Protein: G8JT79 - Uncharacterized protein - Eremothecium cymbalariae (strain CBS 270.75 / DBVPG 7215 / KCTC 17166 / NRRL Y-17582) (Yeast) - 16 TMS

2.A.4.4.9  Metal tolerance protein 12, MTP12 of 300 aas and 6 TMSs. In Citrus sinensis, expression is induced by Cd2+ in roots (Fu et al. 2017).
  Example: MTP12 of Arabidopsis thaliana
  Protein: MTP12 (Q9SI03) - Metal tolerance protein 12 - Arabidopsis thaliana (Mouse-ear cress) - 6 TMS - Vacuole membrane / Multi-pass membrane protein

2.A.4.5.1  Golgi/endomembrane Mn2+-specific CDF transporter (394 aas) (Peiter et al., 2007). A rice homologue, MTP8.1, has been characterized (Chen et al. 2016).
  Example: MTP11.1 of Populus trichocarpa (A4ZUV2) [Plants]
  Substrates: manganese(2+)
  Protein: LOC7458610 (A4ZUV2) - MTP11.1 - Populus trichocarpa (Western balsam poplar) (Populus balsamifera subsp. trichocarpa) - 5 TMS - Cell inner membrane / Multi-pass membrane protein
  PMIDs: 17494768, 16973872
  Pfam: PF01545

2.A.4.5.2  CDF2 transporter for Zn2+ and Co2+ but not Cd2+ or Mn2+ of 417 aas and 5 TMSs (Sácký et al. 2016).
  Example: CDF2 of Russula atropurpurea
  Substrates: cobalt(2+), zinc(2+)
  Protein: AMM70773 - AMM70773.1 CDF zinc transporter 2 - Russula atropurpurea - 5 TMS

2.A.4.5.3  MTP8.1 is a tonoplast-localized manganese transporter of 400 aas and 6 TMSs. Critical residues for function in the rice orthologue have been identified (Chen et al. 2016).
  Example: MTP8.1 of Hordeum vulgare (Barley)
  Protein: I7FXJ5 - Mn-specific cation diffusion facilitator transporter MTP8.1 - Hordeum vulgare (Barley) - 6 TMS

2.A.4.5.4  Metal tolerance protein 8, MTP8, of 411 aas and 6 TMSs. In Citrus sinensis, expression is induced by Mn2+ in roots (Fu et al. 2017). In A. thaliana, MPT8 determines the localization of manganese and iron in seeds (Chu et al. 2017). The endodermal vacuole is the iron and manganese storage compartment in the A. thaliana embryo (Roschzttardtz et al. 2009).
  Example: MTP8 in Arabidopsis thaliana
  Substrates: iron(2+), manganese(2+)
  Protein: MTPC3 (Q9M2P2) - Putative metal tolerance protein C3 - Arabidopsis thaliana (Mouse-ear cress) - 6 TMS - Vacuole membrane / Multi-pass membrane protein

2.A.4.5.5  Metal tolerance protein 11, MTP11, of 298 aas and 5 TMSs. In Citrus sinensis, expression is induced by Zn2+ in leaves (Fu et al. 2017).
  Example: MTP11 of Arabidopsis thaliana
  Protein: MTP11 (O80632) - Metal tolerance protein 11 - Arabidopsis thaliana (Mouse-ear cress) - 5 TMS - Prevacuolar compartment membrane

2.A.4.5.6  CDF transporter, MTP3, of 458 aas and 7 TMSs. It transports Mn2+, Zn2+ and Co2+ (Ibuot et al. 2020).
  Example: MTP3 of Chlamydomonas reinhardtii (Chlamydomonas smithii)
  Substrates: cobalt(2+), manganese(2+), zinc(2+)
  Protein: A8J7C6 - CDF transporter, membrane protein - Chlamydomonas reinhardtii - 7 TMS

2.A.4.5.7  Mn2+ transporting CDF porter, MTP4, of 538 aas and 6 TMSs.
  Example: MTP4 of Chlamydomonas reinhardtii (Chlamydomonas smithii)
  Substrates: manganese(2+)
  Protein: PNW84839.1 - hypothetical protein CHLRE_03g160550v5 - Chlamydomonas reinhardtii - 6 TMS

2.A.4.5.8  Metal tolerance protein 4 (MTP4) of 412 aas and 6 central TMSs It has dual functions in maintaining zinc homeostasis in tea plants (Li et al. 2024).
  Example: MTP4 of Citrus unshi
  Substrates: zinc(2+)
  Protein: GAY32704.1 - hypothetical protein CUMW_003750 - Citrus unshiu - 5 TMS

2.A.4.6.1  CDF transporter, ZnT9 (568 aas) (Montanini et al., 2007). Mutations cause autosomal recessive cerebro-renal syndrome and affect intracellular Zinc homeostasis (Perez et al. 2017). Birk-Landau-Perez syndrome is a genetic disorder caused by biallelic pathogenic variants in SLC30A9, causing a complex movement disorder, developmental regression, oculomotor abnormalities, and renal impairment (Steel et al. 2023).
  Example: SLC30A9 of Homo sapiens [Animals]
  Substrates: zinc(2+)
  Protein: SLC30A9 (Q6PML9) - Proton-coupled zinc antiporter SLC30A9, mitochondrial - Homo sapiens (Human) - 5 TMS - Membrane / Multi-pass membrane protein
  Structures: 2ENK
  OMIM: 604604
  PMIDs: 10409434, 15815621, 15489334
  Pfam: PF01545

2.A.4.6.2  Metal tolerance protein C4, MTPC4 of 457 aas and 6 TMSs. It is involved in sequestration of excess metal ions, including Zn2+ in the cytoplasm into vacuoles to maintain metal homeostasis.
  Example: MTPC4 of Arabidopsis thaliana (Mouse-ear cress)
  Substrates: metal cation, zinc ion
  Protein: MTPC4 (Q8H1G3) - Metal tolerance protein C4 - Arabidopsis thaliana (Mouse-ear cress) - 6 TMS - Vacuole membrane / Multi-pass membrane protein

2.A.4.7.1  Zn2+/Cd2+/Hg2+/Fe2+:H+ antiporter, YiiP or FieF (Chao and Fu, 2004b; Grass et al., 2005; Wei et al., 2004; Wei and Fu, 2006). The structure (3.8 Å resolution) reveals a homodimer interconnected at the cytoplasmic domain through four Zn2+ ions. A 6 TMS bundle features of a tetrahedral Zn2+ binding site (Lu and Fu, 2007). The gated water access to the transport site enables a stationary proton gradient to facilitate the conversion of zinc-binding energy to the kinetic power stroke of a vectorial zinc transport (Gupta et al. 2014). Of the two cavities of the dimer, only one was accessible from the cytosol during transport. Zinc(II) binding to D49 of the transport site triggered a rearrangement of the TMS that closed the accessible cavity. The free-energy profiles of metal transit in the channel suggested the existence of a high barrier preventing release from the transport site (Sala et al. 2019). The mechanism of zinc transport through YiiP has been proposed (Sharma and Merz 2022).
  Example: YiiP of E. coli (P69380) [Bacteria]
  Substrates: cadmium(2+), iron(2+), mercury(2+), zinc(2+), hydron
  Protein: fieF (P69380) - Cation-efflux pump FieF - Escherichia coli (strain K12) - 6 TMS - Cell inner membrane / Multi-pass membrane protein
  Structures: 2QFI, 3H90
  PMIDs: 8346018, 9278503, 16738553, 15258151, 15549269, 15919996
  Pfam: PF01545

2.A.4.7.2  Metal tolerance protein C1 (AtMTPc1) (AtMTP6)PlantsMTPC1 of Arabidopsis thaliana
  Substrates: metal cation
  Protein: MTPC1 (Q8L725) - Metal tolerance protein C1 - Arabidopsis thaliana (Mouse-ear cress) - 4 TMS - Vacuole membrane / Multi-pass membrane protein
  PMIDs: 10617197, 14593172, 11500563
  Pfam: PF01545

2.A.4.7.3  Magnetosome membrane iron transporter, MamB. Forms a heterodimeric stable complex with MamM which stabilizes MamB. MamB also interacts with other proteins including the PDZ1 domain of MamE (Q6NE61). Both MamB and MamM are essential for magnetite biomineralization and are involved in several steps in magnetosome formation. MamM was used to probe the role of the hydrophilic C-terminal domain (CTD) in metal recognition and selectivity. Different metals bind to MamM CTD, suggesting a varying level of functional discrimination between CDF domains. Thus, CDF CTDs play a role in metal selectivity. MamM's CTD discriminates against Mn2+, supporting a role in preventing magnetite formation poisoning in magnetotactic bacteria via Mn2+ incorporation (Barber-Zucker et al. 2020).
  Example: MamB of Magnetospirillum gryphiswaldense [Bacteria]
  Substrates: iron(2+)
  Protein: mamB (Q6NE50) - Magnetosome protein MamB - Magnetospirillum gryphiswaldense (strain DSM 6361 / JCM 21280 / NBRC 15271 / MSR-1) - 4 TMS

2.A.4.7.4  Putative magnetosome membrane iron transporter, MamM. Forms a heterodimeric stable complex with MamB which it stabilizes. MamB (see TC# 2.A.4.7.3) also interacts with other proteins including the PDZ1 domain of MamE (Q6NE61). Both MamB and MamM are essential for magnetite biomineralization and are involved in several steps in magnetosome formation, but only MamB is essential for formation of magnetosome membrane vesicles (Uebe et al. 2011). Most CDF proteins contain two domains, the cation transporting transmembrane domain and the regulatory cytoplasmic C-terminal domain (CTD). A MamM M250P mutation that is synonymous with the disease-related mutation L349P of the human CDF protein, ZnT-10 causes severe structural changes in its CTD, resulting in abnormally reduced function.Thus, the CTD fold is critical for the CDF proteins' proper function and suggest that the CDF cytoplasmic domain is a CDF regulatory element (Barber-Zucker et al. 2016). MamM's CTD can discriminate against Mn2+, supporting its postulated role in preventing magnetite formation poisoning in magnetotactic bacteria via Mn2+ incorporation (Barber-Zucker et al. 2020).
  Example: MamM of Magnetospirillum gryphiswaldense [Bacteria]
  Substrates: iron(2+)
  Protein: mamM (Q6NE57) - Magnetosome protein MamM - Magnetospirillum gryphiswaldense (strain DSM 6361 / JCM 21280 / NBRC 15271 / MSR-1) - 5 TMS
  Structures: 3W5X, 3W5Y, 3W5Z, 3W60, 3W61, 3W62, 3W63, 3W64, 3W65, 3W66, 3W8G, 3W8P

2.A.4.7.5  Cd2+/Zn2+ efflux pump, YiiP or FieF. A low resolution structure in the open configuration has been determined by cryoelectron microscopy (Coudray et al. 2013).
  Example: YiiP of Shewanella oneidensis (Q8E919) [Proteobacteria]
  Substrates: cadmium(2+), zinc(2+)
  Protein: fieF (Q8E919) - Cation-efflux pump FieF - Shewanella oneidensis (strain ATCC 700550 / JCM 31522 / CIP 106686 / LMG 19005 / NCIMB 14063 / MR-1) - 5 TMS
  Structures: 3J1Z, 5VRF

2.A.4.7.6  Dimeric Mn2+ efflux transporter, MntE of 394 aas (Rosch et al. 2009; Lisher et al. 2013; Jakubovics and Valentine 2009; Martin and Giedroc 2016).
  Example: MntE of Streptococcus pneumoniae [Firmicutes]
  Substrates: manganese(2+)
  Protein: Q97PQ1 - Cation efflux family protein - Streptococcus pneumoniae serotype 4 (strain ATCC BAA-334 / TIGR4) - 5 TMS

2.A.4.7.7  Mn2+ efflux pump, YiiP, probably a Mn2+:H+ antiporter. Necessary for efficient nodulation of alfalfa plants (Raimunda and Elso-Berberián 2014)
  Example: YiiP of Sinorhizobium meliloti [Proteobacteria]
  Substrates: manganese(2+), hydron
  Protein: Q92N44 - Hypothetical transmembrane protein - Rhizobium meliloti (strain 1021) (Ensifer meliloti) - 6 TMS

2.A.4.7.8  CDF protein, exporting Zn2+ and Cd2+ (323 aas). It lacks the C-terminal hydrophilic domain (CTD) common to many CDF homologues (Kolaj-Robin et al. 2015).
  Example: CDF homologue of Maricaulis maris [Proteobacteria]
  Substrates: cadmium(2+), zinc(2+)
  Protein: Q0ATH5 - Cation diffusion facilitator family transporter - Maricaulis maris (strain MCS10) - 6 TMS

2.A.4.7.9  Ferrous iron detoxifying protein, FieF, of 337 aas and 6 TMSs. Also probably exports Zn2+, Co2+, Cd2+ and Ni2+ (Munkelt et al. 2004).
  Example: FieF of Cupriavidus metallidurans (Ralstonia metallidurans)
  Substrates: cadmium(2+), cobalt(2+), iron(2+), nickel(2+), zinc(2+)
  Protein: Q1LHU8 - Cation Diffusion Factor, metal efflux system component - Cupriavidus metallidurans (strain ATCC 43123 / DSM 2839 / NBRC 102507 / CH34) - 6 TMS

2.A.4.7.10  Cobalt/zinc resistance protein B, CzrB, of 291 aas and 6 TMSs. It has a cytosolic extramembranal C-terminus. This 92-residue fragment may function independently of the full-length integral membrane protein. X-ray analyses of this fragment to 2.2 A resolution with and 1.7 A without zinc ions have been solved. The former has at least two zinc ions bound per monomer (Höfer et al. 2007). Full-length variants of CzrB in the apo and zinc-loaded states were generated by homology modeling with the Zn2+/H+ antiporter YiiP. The model suggests a way in which zinc binding to the cytoplasmic fragment creates a docking site to which a metallochaperone can bind for delivery and transport of zinc. A proposal was advanced that it functions as a metallochaperone and regulates the zinc-transporting activity of the full-length protein. The latter requires that zinc binding becomes uncoupled from the creation of a metallochaperone-docking site on CzrB (Cherezov et al. 2008).
  Example: CzrB of Thermus thermophilus
  Substrates: cobalt(2+), zinc(2+)
  Protein: Q8VLX7 - CzrB protein - Thermus thermophilus - 6 TMS
  Structures: 3BYP, 3BYR

2.A.4.7.11  Magnetosome protein, MamV, of 322 aas and 5 TMSs. Putative Co/Zn/Cd cation transporter (Smalley et al. 2015).
  Example: MamV of Magnetospirillum magnetotacticum MS-1
  Protein: KIM00465.1 - Length: - Paramagnetospirillum magnetotacticum MS-1

2.A.4.7.12  
  Substrates: manganese(2+)
  Protein: MTP7 (Q9LDU0) - Metal tolerance protein 7 - Oryza sativa subsp. japonica (Rice)

2.A.4.8.1  CDF Family homologue with MMT1 domain
  Example: CDF porter of Streptomyces coelicolor [Actinobacteria]
  Substrates: metal cation
  Protein: Q9X897 - Putative integral membrane protein - Streptomyces coelicolor (strain ATCC BAA-471 / A3(2) / M145) - 5 TMS

2.A.4.8.2  CDF Family member
  Example: CDF cation efflux carrier of Mycobacterium tuberculosis [Actinobacteria]
  Substrates: metal cation
  Protein: E2TG88 - Conserved membrane protein - Mycobacterium tuberculosis SUMu002 - 6 TMS

2.A.4.8.3  Zn2+ transporter, TMEM163 or Znt11, of 289 aas and 6 TMSs. It interacts with TrpML1 (TC# 1.A.5.3.1), but by itself, it can pump out Zn2+ (Sanchez et al. 2019). It may be involved in the human lipid storage disorder, mucolipidosis type IV (MLIV), caused by Zn2+ overload (Cuajungco et al. 2014). TMEM163 is found in synaptic vesicles where it is called SV31 (Burré et al. 2007). It plays a role in Zn2+ uptake into lysosomes (Cuajungco and Kiselyov 2017). TMEM163 proteins catalyze Zn2+ efflux from cells and are critical for the biogenesis of platelet dense granules in mice (Yuan et al. 2021). TMEM163's discovery, transport feature, protein interactome, and similarities, as well as differences, with known SLC30 (ZnT) protein family members have been reviewed (Styrpejko and Cuajungco 2021). These authors also examined recent reports that implicate TMEM163 directly or indirectly in various human diseases such as Parkinson's disease, Mucolipidosis type IV and diabetes. TMEM163 is a dimer that catalyzes Zn2+ efflux from cells, or uptake into intracellular vesicles including lysosomes. TMEM163 dimerizes with itself, but it also heterodimerizes with ZNT1, ZNT2, ZNT3, and ZNT4 proteins (Escobar et al. 2022).
  Example: TMEM163 of Homo sapiens [Animals]
  Substrates: zinc(2+)
  Protein: TMEM163 (Q8TC26) - Transmembrane protein 163 - Homo sapiens (Human) - 6 TMS - Cytoplasmic vesicle / Multi-pass membrane protein